CUEDC1 (Homo sapiens): relations recorded in Comparative Toxicogenomics Database
This database curates links between chemicals and genes. Its gene-to-gene pairs are inferred by rule, often only because both genes are linked to the same chemical, so the cited papers may not show a direct effect.

CUEDC1 has its expression controlled by ESR2 [PMID 19059307].
CUEDC1 is affected by 2,3,7,8-tetrachlorodibenzodioxine [PMID 20106945, 21632981, 27913140]; 3-methylcholanthrene [PMID 20348232]; Aflatoxin B2 alpha [PMID 30157460]; Delta(9)-tetrahydrocannabinol [PMID 29691375]; acrolein [PMID 32699268, 32845096]; afimoxifene [PMID 21233418]; aflatoxin B1 [PMID 27153756, 30157460]; alpha-pinene [PMID 32699268]; atrazine [PMID 22378314]; benzo[a]pyrene [PMID 27901495, 30157460]; bisphenol A [PMID 31601247]; butanal [PMID 26079696]; copper(II) sulfate [PMID 19549813]; crocidolite asbestos [PMID 29523930]; cyclosporin A [PMID 25562108]; estrogen [PMID 21233418]; fulvestrant [PMID 31601247]; lead(0) [PMID 19921347]; ozone [PMID 32699268, 32845096, 35430440]; quercetin [PMID 21632981]; raloxifene hydrochloride [PMID 19059307]; tamoxifen [PMID 19059307]; valproic acid [PMID 25979313]; volatile organic compound [PMID 32699268].
CUEDC1 is in a complex with AHR.